Constitutive Signaling by NOTCH1 t(7;9)(NOTCH1:M1580_K2555) Translocation Mutant

Organism: Homo sapiens
Source: Reactome R-HSA-2660826

NOTCH1 t(7;9)(NOTCH1:M1580_K2555) mutant is expressed in a small subset of T-cell acute lymphoblastic leukemia (T-ALL) patients. This mutant protein results from a translocation that joins a portion of intron 24 of the NOTCH1 gene to the promoter sequence of T-cell receptor beta (TCRB), leading to overexpression of a truncated NOTCH1 protein in T-cells and their precursors. The truncated NOTCH1 contains amino acids 1580 to 2555 of the wild-type NOTCH1, lacking almost the entire extracellular domain, including EGF and LIN12 repeats (Ellisen et al. 1991). As EGF repeats are needed for NOTCH1 interaction with its ligands (DLL1, DLL4, JAG1, JAG2), the mutant NOTCH1 t(7;9)(NOTCH1:M1580_K2555) does not bind a ligand. The constitutive activity of NOTCH1 t(7;9)(NOTCH1:M1580_K2555) is based on its constitutive proteolytic processing into NOTCH1 intracellular domain (NICD1) by ADAM10/17 protease and gamma-secretase complex, as proteolytic cleavage sites are exposed in the absence of ligand binding in the mutant protein. Constitutively produced NICD1 accumulates in the nucleus, leading to aberrant activation of NOTCH1 target genes which play important roles in the development of T lymphocytes (Washburn et al. 1997. Radtke et al. 1999, Maillard et al. 2004, Sambandam et al. 2005, Tan et al. 2005). Infection of bone marrow cells with recombinant retroviruses that code for truncated NOTCH1 that resembles t(7;9)(NOTCH1:M1580_K2555) resulted in T-ALL-like illness in a portion of mice that received the infected bone-marrow transplant, with all tumors overexpressing truncated forms of NOTCH1 (Pear et al. 1996).
Evidence (PubMed): 1831692, 15187027, 9118226, 10367900, 15951813, 15951812

Parent pathway: Signaling by NOTCH1 t(7;9)(NOTCH1:M1580_K2555) Translocation Mutant

Steps (the source gives no order):

Reaction 1: NOTCH1 t(7;9)(NOTCH1:M1580_K2555) does not bind DLL4
Failed reaction: it does not take place, and no products form. Normal inputs: NOTCH1 t(7;9)(NOTCH1:M1580_K2555) + DLL4
Takes place in: plasma membrane
NOTCH1 t(7;9)(NOTCH1:M1580_K2555) mutant, which results from fusion of NOTCH1 intron 24 with the promoter of T-cell receptor TCRB, lacks extracellular EGF repeats involved in ligand binding and is not able to bind to DLL4 (Ellisen et al. 1991).
Where:
  NOTCH1 t(7;9)(NOTCH1:M1580_K2555) = complex of NOTCH1(1665-2555), NOTCH1 P2_M1580del extracellular fragment
  NOTCH1 P2_M1580del extracellular fragment: with Deletion of residues 1 to 1579
Evidence (PubMed): 1831692

Reaction 2: NOTCH1 t(7;9)(NOTCH1:M1580_K2555) is cleaved to produce NEXT1
Inputs: NOTCH1 t(7;9)(NOTCH1:M1580_K2555) [plasma membrane]
Outputs: NOTCH1(1721-2555) [plasma membrane] + NOTCH1 t(7;9)(NOTCH1:M1580_K2555) fragment [extracellular region]
Catalyst: ADAM10/17:Zn2+ [plasma membrane], metallopeptidase activity
NOTCH1 t(7;9)(NOTCH1:M1580_K2555) translocation mutant is susceptible to ADAM10/17-mediated cleavage in the absence of ligand binding (Ellisen et al. 1991).
Where:
  NOTCH1 t(7;9)(NOTCH1:M1580_K2555) fragment = complex of NOTCH1(1665-1720), NOTCH1 P2_M1580del extracellular fragment
  ADAM10/17:Zn2+ = complex of ADAM10/17, Zn2+
  ADAM10/17 = any of ADAM10, ADAM17(215-824)
Evidence (PubMed): 1831692

Reaction 3: NOTCH1 t(7;9)(NOTCH1:M1580_K2555) does not bind DLL1
Failed reaction: it does not take place, and no products form. Normal inputs: NOTCH1 t(7;9)(NOTCH1:M1580_K2555) + DLL1
Takes place in: plasma membrane
NOTCH1 t(7;9)(NOTCH1:M1580_K2555) mutant, which results from fusion of NOTCH1 intron 24 with the promoter of T-cell receptor TCRB, lacks extracellular EGF repeats involved in ligand binding and is not able to bind DLL1 (Ellisen et al. 1991).
Evidence (PubMed): 1831692

Reaction 4: NOTCH1 t(7;9)(NOTCH1:M1580_K2555) does not bind JAG2
Failed reaction: it does not take place, and no products form. Normal inputs: JAG2 + NOTCH1 t(7;9)(NOTCH1:M1580_K2555)
Takes place in: plasma membrane
NOTCH1 t(7;9)(NOTCH1:M1580_K2555) mutant, which results from fusion of NOTCH1 intron 24 with the promoter of T-cell receptor TCRB, lacks extracellular EGF repeats involved in ligand binding and is not able to bind to JAG2 (Ellisen et al. 1991).
Evidence (PubMed): 1831692

Reaction 5: NOTCH1 t(7;9)(NOTCH1:M1580_K2555) does not bind JAG1
Failed reaction: it does not take place, and no products form. Normal inputs: NOTCH1 t(7;9)(NOTCH1:M1580_K2555) + JAG1
Takes place in: plasma membrane
NOTCH1 t(7;9)(NOTCH1:M1580_K2555) mutant, which results from fusion of NOTCH1 intron 24 with the promoter of T-cell receptor TCRB, lacks extracellular EGF repeats involved in ligand binding and is not able to bind JAG1 (Ellisen et al. 1991).
Evidence (PubMed): 1831692

Members (7): ADAM10, ADAM17, DLL1, DLL4, JAG1, JAG2, NOTCH1